Pathway: tRNA modification
Organism: Salmonella arizonae (strain ATCC BAA-731 / CDC346-86 / RSK2980)

Class: tRNA modification

Member: tRNA-cytidine(32) 2-sulfurtransferase, gene ttcA (SARI_01329), UniProt A9MQT5, EC 2.8.1.-
  cytidine(32) in tRNA + S-sulfanyl-L-cysteinyl-[cysteine desulfurase] + AH2 + ATP => 2-thiocytidine(32) in tRNA + L-cysteinyl-[cysteine desulfurase] + A + AMP + diphosphate + H(+) [RHEA:57048]
  Cofactors: Mg(2+), [4Fe-4S] cluster
  Location: Cytoplasm
  Evidence for the pathway: by sequence model
